TACC2
Organism: Homo sapiens
Identifier: O95359
Protein name: Transforming acidic coiled-coil-containing protein 2

Regulation collected from pathway and interaction resources:
TTK (Dual specificity protein kinase TTK) activates TACC2 [PhosphoPoint, SPIKE; PMID 15304323]
hsa-miR-31 targets the mRNA of TACC2 [miRecords; PMID 20980827]
hsa-miR-31* targets the mRNA of TACC2 [miRecords; PMID 20980827]
Binding partners, no direction known: HMG20B [HPRD, SPIKE; PMID 16169070]; KAT2A [HPRD, Lit-BM-17; PMID 14767476]

Intercellular roles and location: intracellular